Dinitrochlorobenzene
Grapholita molesta, Comparative Toxicogenomics Database, MeSH D004137

Interactions in context:
- GSTD1 protein results in increased glutathionylation of Dinitrochlorobenzene (PMID 30387866)
